AMP biosynthesis via salvage pathway in Anaeromyxobacter sp. (strain K)

Class: Purine metabolism

Sub-pathway: AMP from ADP
Step 1 of 1: Adenylate kinase, gene adk (AnaeK_1954), UniProt B4UBC0, EC 2.7.4.3
  AMP + ATP = 2 ADP [RHEA:12973]
  Location: Cytoplasm
  Evidence for the pathway: by sequence model

Sub-pathway: AMP from adenine
Step 1 of 1: Adenine phosphoribosyltransferase, gene apt (AnaeK_0798), UniProt B4UE87, EC 2.4.2.7
  AMP + diphosphate = 5-phospho-alpha-D-ribose 1-diphosphate + adenine [RHEA:16609]
  Location: Cytoplasm
  Evidence for the pathway: by sequence model
